Macrophage Phagocytosis (part 1 of 2)
Rostock disease maps (immune cells, liver, lysosome). Organism: Homo sapiens.

Reactions and influences:
1. gram-positive and gram-negative bacteria activates MARCO [Macrophage] (MARCO, like other SR-A, is involved in the host response and indicated to have a role in the capturing of circulating bacteria from the blood by macrophages in the spleen. It is possible that the expression of MARCO is induced in macrophages outside spleen and lymph nodes as a result of the bacterial infection. MARCO was shown to bind Gram-positive and negative bacteria, and acetylated LDL, but not yeast.; PMID 28691037, 9916718, 9468508)
2. MARCO [Macrophage] may activate unknown signalling cascades [Macrophage] (PMID 28691037)
3. unknown signalling cascades [Macrophage] may activate phagocytosis, engulfment [Macrophage] (PMID 28691037)
4. plasmodium falciparum-infected erythrocytes activates CD36 [Macrophage] (CD36 plays a major role in the phagocytosis of Plasmodium falciparum-infected erythrocytes.; PMID 28691037, 14722884, 12506336)
5. CD36 [Macrophage] may activate unknown signalling cascades [Macrophage] (PMID 28691037)
6. igg activates FCGR2A [Macrophage] (Fc gamma RI and Fc gamma RII on whichever cells they were expressed were capable of phagocytosing anti-Fc gamma R mAb-coated erythrocytes. Furthermore, Fc gamma RIII on mononuclear phagocytes, which appears to be a conventional integral membrane protein that spans the lipid bilayer, was capable of phagocytosing anti-Fc gamma RIII- coated erythrocytes. (IgG3 ≥ IgG1 = IgG2); PMID 28691037, 2139103)
7. igg activates FCGR3A [Macrophage] (Fc gamma RI and Fc gamma RII on whichever cells they were expressed were capable of phagocytosing anti-Fc gamma R mAb-coated erythrocytes. Furthermore, Fc gamma RIII on mononuclear phagocytes, which appears to be a conventional integral membrane protein that spans the lipid bilayer, was capable of phagocytosing anti-Fc gamma RIII- coated erythrocytes. (IgG); PMID 28691037, 2139103)
8. igg activates FCGR1A [Macrophage] (Fc gamma RI and Fc gamma RII on whichever cells they were expressed were capable of phagocytosing anti-Fc gamma R mAb-coated erythrocytes. Furthermore, Fc gamma RIII on mononuclear phagocytes, which appears to be a conventional integral membrane protein that spans the lipid bilayer, was capable of phagocytosing anti-Fc gamma RIII- coated erythrocytes. (IgG1 = IgG3 > IgG4); PMID 28691037, 2139103)
9. FCGR2A [Macrophage] activates recognition of a target particle [Macrophage] (PMID 28691037)
10. FCGR2A [Macrophage] may activate CDC42 [Macrophage] (The GTPases Rac and Cdc42 are activated and recruited to the forming phagosome during Fcγ receptor-mediated phagocytosis. Cdc42 is activated early in phagocytosis mostly at the rims of the phagocytic cup.; PMID 28691037)
11. FCGR2A [Macrophage] => FCGR2A {phosphorylated} [Macrophage] (catalysed by src-family kinases (LYN:LCK:HCK) {Family} [Macrophage]; Fcγ receptors get activated in the plane of the phagocyte membrane when they aggregate after binding to their IgG ligands that cover the particle to be ingested. In humans there are several types of activating FcγRs that are coexpressed by professional phagocytes along with the only inhibitory FcγRIIb. The clustering of activating FcγRs results in the phosphorylation of immunoreceptor tyrosine-based activation (ITAM) motifs present within the cytoplasmic domain of the receptor (as is the case with FcγRIIa and FcγRIIc), or in an associated FcR common γ-chain (as with FcγRI and FcγRIIIa). ITAM phosphorylation is carried out by Src-family kinases (Lyn, Lck, and Hck specifically), creating a docking site for the SH2 domains of the tyrosine kinase Syk, which can itself phosphorylate neighboring ITAM tyrosines.; PMID 28691037)
12. recognition of a target particle [Macrophage] may activate GSN [Macrophage] (A resting phagocyte presents a membrane-associated cortical cytoskeleton that provides cell shape. Upon activation, this cytoskeleton is disrupted by the action of coronins (F-actin debranching proteins) and cofilin and gelsolin (F-actin-severing proteins). Coronin 1 rapidly accumulates at the nascent phagosome during both FcγR- and CR-mediated phagocytosis, and, in macrophages, it can interact with F-actin and inhibit the Arp2/3 complex. Coronin 1 debranches F-actin leaving linear fibers that can be severed by cofilin and gelsolin. Their activity is controlled by modulating their association with filaments, or by sequestering them away from filaments by binding to phosphoinositides, such as PI(4,5)P2.; PMID 28691037)
13. recognition of a target particle [Macrophage] may activate CFL1 [Macrophage] (A resting phagocyte presents a membrane-associated cortical cytoskeleton that provides cell shape. Upon activation, this cytoskeleton is disrupted by the action of coronins (F-actin debranching proteins) and cofilin and gelsolin (F-actin-severing proteins). Coronin 1 rapidly accumulates at the nascent phagosome during both FcγR- and CR-mediated phagocytosis, and, in macrophages, it can interact with F-actin and inhibit the Arp2/3 complex. Coronin 1 debranches F-actin leaving linear fibers that can be severed by cofilin and gelsolin. Their activity is controlled by modulating their association with filaments, or by sequestering them away from filaments by binding to phosphoinositides, such as PI(4,5)P2.; PMID 28691037)
14. recognition of a target particle [Macrophage] may activate CORO1A [Macrophage] (A resting phagocyte presents a membrane-associated cortical cytoskeleton that provides cell shape. Upon activation, this cytoskeleton is disrupted by the action of coronins (F-actin debranching proteins) and cofilin and gelsolin (F-actin-severing proteins). Coronin 1 rapidly accumulates at the nascent phagosome during both FcγR- and CR-mediated phagocytosis, and, in macrophages, it can interact with F-actin and inhibit the Arp2/3 complex. Coronin 1 debranches F-actin leaving linear fibers that can be severed by cofilin and gelsolin. Their activity is controlled by modulating their association with filaments, or by sequestering them away from filaments by binding to phosphoinositides, such as PI(4,5)P2.; PMID 28691037)
15. GSN [Macrophage] => actin filament debranching [Macrophage] (inhibited by pip2 [Macrophage]; A resting phagocyte presents a membrane-associated cortical cytoskeleton that provides cell shape. Upon activation, this cytoskeleton is disrupted by the action of coronins (F-actin debranching proteins) and cofilin and gelsolin (F-actin-severing proteins). Coronin 1 rapidly accumulates at the nascent phagosome during both FcγR- and CR-mediated phagocytosis, and, in macrophages, it can interact with F-actin and inhibit the Arp2/3 complex. Coronin 1 debranches F-actin leaving linear fibers that can be severed by cofilin and gelsolin. Their activity is controlled by modulating their association with filaments, or by sequestering them away from filaments by binding to phosphoinositides, such as PI(4,5)P2.; PMID 28691037)
16. actin filament debranching [Macrophage] => actin filament polymerization [Macrophage] (Upon recognition of a target particle, the actin cytoskeleton is disrupted at the phagocytic cup by the action of coronins (F-actin debranching proteins) and cofilin and gelsolin (F-actin-severing proteins).; PMID 28691037)
17. actin filament polymerization [Macrophage] activates ameboidal-type cell migration [Macrophage] (As more phagocytic receptors get engaged around the particle, the cell extends pseudopodia, which contain new branched actin fibers. Actin nucleation and F-actin polymerization are mediated by the Arp2/3 protein complex, which can be stimulated by the GTPases Rac and Cdc42, via the nucleation-promoting factor Scar/WAVE.; PMID 28691037)
18. ameboidal-type cell migration [Macrophage] activates phagocytic cup [Macrophage] (As more phagocytic receptors get engaged around the particle, the cell extends pseudopodia, which contain new branched actin fibers. Actin nucleation and F-actin polymerization are mediated by the Arp2/3 protein complex, which can be stimulated by the GTPases Rac and Cdc42, via the nucleation-promoting factor Scar/WAVE.; PMID 28691037)
19. phagocytic cup [Macrophage] => phagosome sealing [Macrophage] (stimulated by myosin ii filament organization [Macrophage]; possibly catalysed by CFL1 [Macrophage], pip3 [Macrophage]; Depolymerization of actin filaments from the base of the nascent phagosome may facilitate curving of the membrane around the particle and provide room for fusion of internal vesicles, a source of endomembranes. Actin depolymerization is controlled by phosphatidylinositol 3-kinase (PI3K), through its product phosphatidylinositol (3,4,5)-trisphosphate (PIP3), which may recruit Rho GAPs that inactivate the GTPases Rac and Cdc42, thus reducing Arp2/3 activity. PIP3 also recruits myosins, which provide contractile activity that facilitates phagosome closure. At the same time, phospholipase C (PLC) cleaves phosphatidylinositol (4,5)-bisphosphate (PIP2) to generate diacylglycerol (DAG) and inositol-trisphosphate (IP3). The reduction of PIP2 will liberate cofilin and increase F-actin severing activity.; PMID 28691037)
20. phagosome sealing [Macrophage] may activate RAB5A [Macrophage] (PMID 28691037)
21. RAB5A [Macrophage] activates PIK3C3 [Early phagosome] (Rab5 recruits class III PI-3K human vacuolar protein-sorting 34 (hvPS34), which, in turn, generates phosphatidylinositol 3-phosphate.; PMID 28691037)
22. RAB5A [Macrophage] activates EEA1 [Early phagosome] (Rab5 functions through the recruitment of EEA1 (early endosome antigen 1), which promotes fusion of the new phagosome with early endosomes.; PMID 28691037)
23. RAB5A [Macrophage] activates MON1A [Early phagosome] (PMID 32251387)
24. RAB5A [Macrophage] activates MON1B [Early phagosome] (PMID 32251387)
25. RAB5A [Macrophage] activates PIK3R4 [Early phagosome] (PMID 32251387)
26. phosphatidylinositol [Early phagosome] => pi3p [Early phagosome] (catalysed by PIK3C3 [Early phagosome]; PMID 32251387)
27. pi3p [Early phagosome] activates EEA1 [Early phagosome] (Phosphatidylinositol 3-phosphate helps fix EEA1 to the cytosolic face of the phagosome and promotes recruitment of other proteins involved in phagosome maturation, including Rab7, a marker of late endosomes.; PMID 28691037)
28. STX12 [Early phagosome] and EEA1 [Early phagosome] stimulates endosomal vesicle fusion [Macrophage] (EEA1 functions as a bridge that tethers early endosomes to incoming endocytic vesicles and binds to syntaxin 13, a SNARE (soluble NSF-attachment protein receptor) protein required for membrane fusion.; PMID 28691037)
29. endosomal vesicle fusion [Macrophage] may activate phagosome maturation [Macrophage] (The new phagosome rapidly gets the properties of early endosomes, by fusing with sorting and recycling endosomes. Its interior becomes a little acidic (pH 6.1–6.5) but it is not very destructive. Membrane fusion events between the phagosome and early endosomes are regulated by the small GTPase Rab5.; PMID 28691037)
30. endosomal vesicle fusion [Macrophage] activates endosomal-sorting complex required for transport (escrt) [Intermediate phagosome] (PMID 32251387)
31. phagosome maturation [Macrophage] may activate v-atpase [Early phagosome] (Acidification of the phagosome lumen results from the gradual accumulation of active V-ATPases on the phagosome membrane. This V-ATPase is a multimeric protein complex that translocates protons (H+) into the lumen of the phagosome using cytosolic ATP as an energy source. In order to keep an electrical balance across the phagosome membrane, negative anions (mainly Cl−) also move inside, while cations (such as K+ and Na+) move outside.; PMID 28691037)
32. phagosome maturation [Macrophage] activates vpsc-homotypic protein-sorting (hops) complex (VPS11:VPS16:VPS18:VPS33A:VPS39:VPS41) [Intermediate phagosome] (PMID 32251387)
33. h+ [Macrophage] => h+ [Early phagosome] (transport; catalysed by v-atpase [Early phagosome]; Acidification of the phagosome lumen results from the gradual accumulation of active V-ATPases on the phagosome membrane. This V-ATPase is a multimeric protein complex that translocates protons (H+) into the lumen of the phagosome using cytosolic ATP as an energy source. In order to keep an electrical balance across the phagosome membrane, negative anions (mainly Cl−) also move inside, while cations (such as K+ and Na+) move outside.; PMID 28691037)
34. vpsc-homotypic protein-sorting (hops) complex (VPS11:VPS16:VPS18:VPS33A:VPS39:VPS41) [Intermediate phagosome] activates RAB7A [Late phagosome] (PMID 32251387)
35. RAB7A [Late phagosome] activates RILP [Late phagosome] (Rab7 accumulates and becomes a marker for this stage. Rab7 recruits new proteins to the membrane. One such protein is Rab-interacting lysosomal protein (RILP), which binds to the dynein-dynactin complex and brings the phagosome in contact with microtubules.; PMID 28691037)
36. RAB7A [Late phagosome] activates OSBPL1A [Late phagosome] (PMID 32251387)
37. RILP [Late phagosome] activates dynein-dynactin complex [Late phagosome] (RILP binds to the dynein-dynactin complex and brings the phagosome in contact with microtubules. This mediates the centripetal movement of late phagosomes.; PMID 28691037)
38. dynein-dynactin complex [Late phagosome] activates microtubule-based movement [Macrophage] (RILP binds to the dynein-dynactin complex and brings the phagosome in contact with microtubules. This mediates the centripetal movement of late phagosomes. It also induces the extension of phagosomal tubules that contact late endocytic compartments.; PMID 28691037, 24088602)
39. microtubule-based movement [Macrophage] may activate fusion with late endosomes [Macrophage] (RILP binds to the dynein-dynactin complex and brings the phagosome in contact with microtubules. This mediates the centripetal movement of late phagosomes. It also induces the extension of phagosomal tubules that contact late endocytic compartments. This brings the organelles in close contact so that SNARE proteins can complete membrane fusion.; PMID 28691037, 24088602, 12944476)
40. fusion with late endosomes [Macrophage] activates phagocytosis, engulfment [Macrophage] (PMID 32251387)
41. OSBPL1A [Late phagosome] activates dynein-dynactin complex [Late phagosome] (PMID 32251387)
42. endosomal-sorting complex required for transport (escrt) [Intermediate phagosome] may activate formation of intraluminal vesicles [Intermediate phagosome] (Intraluminal vesicles are now formed. They contain membrane-associated molecules that are intended for degradation. These vesicles seem to arise from inwards budding and pinching of the limiting membrane of the phagosome. The membrane proteins marked for degradation are ubiquitinated and associate with the endosomal-sorting complex required for transport (ESCRT). This complex forms a circular array that directs the vesicles into the lumen of the phagosome.; PMID 28691037)
43. formation of intraluminal vesicles [Intermediate phagosome] may activate degradation of membrane-associated molecules [Intermediate phagosome] (Intraluminal vesicles are now formed. They contain membrane-associated molecules that are intended for degradation. These vesicles seem to arise from inwards budding and pinching of the limiting membrane of the phagosome. The membrane proteins marked for degradation are ubiquitinated and associate with the endosomal-sorting complex required for transport (ESCRT). This complex forms a circular array that directs the vesicles into the lumen of the phagosome.; PMID 28691037)
44. PIK3R4 [Early phagosome] activates PIK3C3 [Early phagosome] (PMID 32251387)
45. CFL1 [Macrophage] => actin filament debranching [Macrophage] (inhibited by pip2 [Macrophage]; A resting phagocyte presents a membrane-associated cortical cytoskeleton that provides cell shape. Upon activation, this cytoskeleton is disrupted by the action of coronins (F-actin debranching proteins) and cofilin and gelsolin (F-actin-severing proteins). Coronin 1 rapidly accumulates at the nascent phagosome during both FcγR- and CR-mediated phagocytosis, and, in macrophages, it can interact with F-actin and inhibit the Arp2/3 complex. Coronin 1 debranches F-actin leaving linear fibers that can be severed by cofilin and gelsolin. Their activity is controlled by modulating their association with filaments, or by sequestering them away from filaments by binding to phosphoinositides, such as PI(4,5)P2.; PMID 28691037)
46. CORO1A [Macrophage] activates actin filament debranching [Macrophage] (A resting phagocyte presents a membrane-associated cortical cytoskeleton that provides cell shape. Upon activation, this cytoskeleton is disrupted by the action of coronins (F-actin debranching proteins) and cofilin and gelsolin (F-actin-severing proteins). Coronin 1 rapidly accumulates at the nascent phagosome during both FcγR- and CR-mediated phagocytosis, and, in macrophages, it can interact with F-actin and inhibit the Arp2/3 complex. Coronin 1 debranches F-actin leaving linear fibers that can be severed by cofilin and gelsolin. Their activity is controlled by modulating their association with filaments, or by sequestering them away from filaments by binding to phosphoinositides, such as PI(4,5)P2.; PMID 28691037)
47. CORO1A [Macrophage] inhibits arp2/3 complex (ACTR2:ACTR3:ARPC1A:ARPC1B:ARPC2:ARPC3:ARPC4:ARPC5) [Macrophage] (A resting phagocyte presents a membrane-associated cortical cytoskeleton that provides cell shape. Upon activation, this cytoskeleton is disrupted by the action of coronins (F-actin debranching proteins) and cofilin and gelsolin (F-actin-severing proteins). Coronin 1 rapidly accumulates at the nascent phagosome during both FcγR- and CR-mediated phagocytosis, and, in macrophages, it can interact with F-actin and inhibit the Arp2/3 complex. Coronin 1 debranches F-actin leaving linear fibers that can be severed by cofilin and gelsolin. Their activity is controlled by modulating their association with filaments, or by sequestering them away from filaments by binding to phosphoinositides, such as PI(4,5)P2.; PMID 28691037)
48. arp2/3 complex (ACTR2:ACTR3:ARPC1A:ARPC1B:ARPC2:ARPC3:ARPC4:ARPC5) [Macrophage] activates actin filament polymerization [Macrophage] (The actin nucleation complex Arp2/3 induces the actin polymerization that drives pseudopod extension.; PMID 28691037)
49. CDC42 [Macrophage] activates WAS [Macrophage] (The GTPases Rac and Cdc42 are activated and recruited to the forming phagosome during Fcγ receptor-mediated phagocytosis. Cdc42 is activated early in phagocytosis mostly at the rims of the phagocytic cup. Cdc42 and Rac participate in regulating the localized formation of actin fibers, necessary for pseudopod extension, by activating the nucleation-promoting factors WASp (Wiskott-Aldrich Syndrome protein) and Scar/WAVE, respectively. WASp and Scar, in turn, activate the Arp2/3 complex for actin polymerization.; PMID 28691037)
50. WAS [Macrophage] activates arp2/3 complex (ACTR2:ACTR3:ARPC1A:ARPC1B:ARPC2:ARPC3:ARPC4:ARPC5) [Macrophage] (Cdc42 and Rac participate in regulating the localized formation of actin fibers, necessary for pseudopod extension, by activating the nucleation-promoting factors WASp (Wiskott-Aldrich Syndrome protein) and Scar/WAVE, respectively. WASp and Scar, in turn, activate the Arp2/3 complex for actin polymerization.; PMID 28691037)
51. FCGR2A {phosphorylated} [Macrophage] + SYK [Macrophage] => fcgr2a complex (FCGR2A {phosphorylated}:SYK) [Macrophage] (association; Fcγ receptors get activated in the plane of the phagocyte membrane when they aggregate after binding to their IgG ligands that cover the particle to be ingested. In humans there are several types of activating FcγRs that are coexpressed by professional phagocytes along with the only inhibitory FcγRIIb. The clustering of activating FcγRs results in the phosphorylation of immunoreceptor tyrosine-based activation (ITAM) motifs present within the cytoplasmic domain of the receptor (as is the case with FcγRIIa and FcγRIIc), or in an associated FcR common γ-chain (as with FcγRI and FcγRIIIa). ITAM phosphorylation is carried out by Src-family kinases (Lyn, Lck, and Hck specifically), creating a docking site for the SH2 domains of the tyrosine kinase Syk, which can itself phosphorylate neighboring ITAM tyrosines.; PMID 28691037)
52. FCGR2A {phosphorylated} [Macrophage] => FCGR2A {phosphorylated} (catalysed by SYK; Fcγ receptors get activated in the plane of the phagocyte membrane when they aggregate after binding to their IgG ligands that cover the particle to be ingested. In humans there are several types of activating FcγRs that are coexpressed by professional phagocytes along with the only inhibitory FcγRIIb. The clustering of activating FcγRs results in the phosphorylation of immunoreceptor tyrosine-based activation (ITAM) motifs present within the cytoplasmic domain of the receptor (as is the case with FcγRIIa and FcγRIIc), or in an associated FcR common γ-chain (as with FcγRI and FcγRIIIa). ITAM phosphorylation is carried out by Src-family kinases (Lyn, Lck, and Hck specifically), creating a docking site for the SH2 domains of the tyrosine kinase Syk, which can itself phosphorylate neighboring ITAM tyrosines.; PMID 28691037)
53. LAT [Macrophage] + fcgr2a complex (FCGR2A {phosphorylated}:SYK) [Macrophage] => fcgr2a complex (FCGR2A {phosphorylated}:SYK:LAT {phosphorylated}) [Macrophage] (association; After FcγR phosphorylation, Syk binds to the ITAM motifs and gets also activated. Syk has also been shown to be required for phagocytosis and it is responsible for activation of several additional signaling proteins that get recruited to the FcγR signaling complex. The transmembrane protein LAT (linker for activation of T cells) is phosphorylated by Syk. Phosphorylation of LAT induces docking of additional adaptors.; PMID 28691037)
54. PLCG1 [Macrophage] + fcgr2a complex (FCGR2A {phosphorylated}:SYK:LAT {phosphorylated}) [Macrophage] => fcgr2a complex (FCGR2A {phosphorylated}:SYK:LAT {phosphorylated}:GRB2:PLCG1:GAB2 {phosphorylated}) [Macrophage] (association; Phosphorylation of LAT induces docking of additional adaptors: Grb2 binds to LAT, and in turn it recruits Gab2 (Grb2-associated binder 2). Gab2 is also phosphorylated by Syk. Other proteins are then also recruited to the complex. Among them is phospholipase C (PLC) γ1, which produces inositoltrisphosphate (IP3) and diacylglycerol (DAG).; PMID 28691037)
55. GAB2 [Macrophage] + fcgr2a complex (FCGR2A {phosphorylated}:SYK:LAT {phosphorylated}) [Macrophage] => fcgr2a complex (FCGR2A {phosphorylated}:SYK:LAT {phosphorylated}:GRB2:PLCG1:GAB2 {phosphorylated}) [Macrophage] (association; Phosphorylation of LAT induces docking of additional adaptors: Grb2 binds to LAT, and in turn it recruits Gab2 (Grb2-associated binder 2). Gab2 is also phosphorylated by Syk. Other proteins are then also recruited to the complex. Among them is phospholipase C (PLC) γ1, which produces inositoltrisphosphate (IP3) and diacylglycerol (DAG).; PMID 28691037)
56. GRB2 [Macrophage] + fcgr2a complex (FCGR2A {phosphorylated}:SYK:LAT {phosphorylated}) [Macrophage] => fcgr2a complex (FCGR2A {phosphorylated}:SYK:LAT {phosphorylated}:GRB2:PLCG1:GAB2 {phosphorylated}) [Macrophage] (association; Phosphorylation of LAT induces docking of additional adaptors: Grb2 binds to LAT, and in turn it recruits Gab2 (Grb2-associated binder 2). Gab2 is also phosphorylated by Syk. Other proteins are then also recruited to the complex. Among them is phospholipase C (PLC) γ1, which produces inositoltrisphosphate (IP3) and diacylglycerol (DAG).; PMID 28691037)
57. FCGR3A [Macrophage] activates recognition of a target particle [Macrophage] (PMID 28691037)
58. FCGR3A [Macrophage] may activate CDC42 [Macrophage] (The GTPases Rac and Cdc42 are activated and recruited to the forming phagosome during Fcγ receptor-mediated phagocytosis. Cdc42 is activated early in phagocytosis mostly at the rims of the phagocytic cup.; PMID 28691037)
59. FCGR3A [Macrophage] => FCGR3A {phosphorylated} [Macrophage] (catalysed by src-family kinases (LYN:LCK:HCK) {Family} [Macrophage]; Fcγ receptors get activated in the plane of the phagocyte membrane when they aggregate after binding to their IgG ligands that cover the particle to be ingested. In humans there are several types of activating FcγRs that are coexpressed by professional phagocytes along with the only inhibitory FcγRIIb. The clustering of activating FcγRs results in the phosphorylation of immunoreceptor tyrosine-based activation (ITAM) motifs present within the cytoplasmic domain of the receptor (as is the case with FcγRIIa and FcγRIIc), or in an associated FcR common γ-chain (as with FcγRI and FcγRIIIa). ITAM phosphorylation is carried out by Src-family kinases (Lyn, Lck, and Hck specifically), creating a docking site for the SH2 domains of the tyrosine kinase Syk, which can itself phosphorylate neighboring ITAM tyrosines.; PMID 28691037)
60. FCGR3A {phosphorylated} [Macrophage] + SYK [Macrophage] => fcgr3a complex (FCGR3A {phosphorylated}:SYK) [Macrophage] (association; Fcγ receptors get activated in the plane of the phagocyte membrane when they aggregate after binding to their IgG ligands that cover the particle to be ingested. In humans there are several types of activating FcγRs that are coexpressed by professional phagocytes along with the only inhibitory FcγRIIb. The clustering of activating FcγRs results in the phosphorylation of immunoreceptor tyrosine-based activation (ITAM) motifs present within the cytoplasmic domain of the receptor (as is the case with FcγRIIa and FcγRIIc), or in an associated FcR common γ-chain (as with FcγRI and FcγRIIIa). ITAM phosphorylation is carried out by Src-family kinases (Lyn, Lck, and Hck specifically), creating a docking site for the SH2 domains of the tyrosine kinase Syk, which can itself phosphorylate neighboring ITAM tyrosines.; PMID 28691037)
61. FCGR3A {phosphorylated} [Macrophage] => FCGR3A {phosphorylated} (catalysed by SYK; Fcγ receptors get activated in the plane of the phagocyte membrane when they aggregate after binding to their IgG ligands that cover the particle to be ingested. In humans there are several types of activating FcγRs that are coexpressed by professional phagocytes along with the only inhibitory FcγRIIb. The clustering of activating FcγRs results in the phosphorylation of immunoreceptor tyrosine-based activation (ITAM) motifs present within the cytoplasmic domain of the receptor (as is the case with FcγRIIa and FcγRIIc), or in an associated FcR common γ-chain (as with FcγRI and FcγRIIIa). ITAM phosphorylation is carried out by Src-family kinases (Lyn, Lck, and Hck specifically), creating a docking site for the SH2 domains of the tyrosine kinase Syk, which can itself phosphorylate neighboring ITAM tyrosines.; PMID 28691037)
62. LAT [Macrophage] + fcgr3a complex (FCGR3A {phosphorylated}:SYK) [Macrophage] => fcgr3a complex (FCGR3A {phosphorylated}:SYK:LAT {phosphorylated}) [Macrophage] (association; After FcγR phosphorylation, Syk binds to the ITAM motifs and gets also activated. Syk has also been shown to be required for phagocytosis and it is responsible for activation of several additional signaling proteins that get recruited to the FcγR signaling complex. The transmembrane protein LAT (linker for activation of T cells) is phosphorylated by Syk. Phosphorylation of LAT induces docking of additional adaptors.; PMID 28691037)
63. PLCG1 [Macrophage] + fcgr3a complex (FCGR3A {phosphorylated}:SYK:LAT {phosphorylated}) [Macrophage] => fcgr3a complex (FCGR3A {phosphorylated}:SYK:LAT {phosphorylated}:GRB2:PLCG1:GAB2 {phosphorylated}) [Macrophage] (association; Phosphorylation of LAT induces docking of additional adaptors: Grb2 binds to LAT, and in turn it recruits Gab2 (Grb2-associated binder 2). Gab2 is also phosphorylated by Syk. Other proteins are then also recruited to the complex. Among them is phospholipase C (PLC) γ1, which produces inositoltrisphosphate (IP3) and diacylglycerol (DAG).; PMID 28691037)
64. GAB2 [Macrophage] + fcgr3a complex (FCGR3A {phosphorylated}:SYK:LAT {phosphorylated}) [Macrophage] => fcgr3a complex (FCGR3A {phosphorylated}:SYK:LAT {phosphorylated}:GRB2:PLCG1:GAB2 {phosphorylated}) [Macrophage] (association; Phosphorylation of LAT induces docking of additional adaptors: Grb2 binds to LAT, and in turn it recruits Gab2 (Grb2-associated binder 2). Gab2 is also phosphorylated by Syk. Other proteins are then also recruited to the complex. Among them is phospholipase C (PLC) γ1, which produces inositoltrisphosphate (IP3) and diacylglycerol (DAG).; PMID 28691037)
65. GRB2 [Macrophage] + fcgr3a complex (FCGR3A {phosphorylated}:SYK:LAT {phosphorylated}) [Macrophage] => fcgr3a complex (FCGR3A {phosphorylated}:SYK:LAT {phosphorylated}:GRB2:PLCG1:GAB2 {phosphorylated}) [Macrophage] (association; Phosphorylation of LAT induces docking of additional adaptors: Grb2 binds to LAT, and in turn it recruits Gab2 (Grb2-associated binder 2). Gab2 is also phosphorylated by Syk. Other proteins are then also recruited to the complex. Among them is phospholipase C (PLC) γ1, which produces inositoltrisphosphate (IP3) and diacylglycerol (DAG).; PMID 28691037)
66. FCGR1A [Macrophage] activates recognition of a target particle [Macrophage] (PMID 28691037)
67. FCGR1A [Macrophage] may activate CDC42 [Macrophage] (The GTPases Rac and Cdc42 are activated and recruited to the forming phagosome during Fcγ receptor-mediated phagocytosis. Cdc42 is activated early in phagocytosis mostly at the rims of the phagocytic cup.; PMID 28691037)
68. FCGR1A [Macrophage] => FCGR1A {phosphorylated} [Macrophage] (catalysed by src-family kinases (LYN:LCK:HCK) {Family} [Macrophage]; Fcγ receptors get activated in the plane of the phagocyte membrane when they aggregate after binding to their IgG ligands that cover the particle to be ingested. In humans there are several types of activating FcγRs that are coexpressed by professional phagocytes along with the only inhibitory FcγRIIb. The clustering of activating FcγRs results in the phosphorylation of immunoreceptor tyrosine-based activation (ITAM) motifs present within the cytoplasmic domain of the receptor (as is the case with FcγRIIa and FcγRIIc), or in an associated FcR common γ-chain (as with FcγRI and FcγRIIIa). ITAM phosphorylation is carried out by Src-family kinases (Lyn, Lck, and Hck specifically), creating a docking site for the SH2 domains of the tyrosine kinase Syk, which can itself phosphorylate neighboring ITAM tyrosines.; PMID 28691037)
69. FCGR1A {phosphorylated} [Macrophage] => FCGR1A {phosphorylated} (catalysed by SYK; Fcγ receptors get activated in the plane of the phagocyte membrane when they aggregate after binding to their IgG ligands that cover the particle to be ingested. In humans there are several types of activating FcγRs that are coexpressed by professional phagocytes along with the only inhibitory FcγRIIb. The clustering of activating FcγRs results in the phosphorylation of immunoreceptor tyrosine-based activation (ITAM) motifs present within the cytoplasmic domain of the receptor (as is the case with FcγRIIa and FcγRIIc), or in an associated FcR common γ-chain (as with FcγRI and FcγRIIIa). ITAM phosphorylation is carried out by Src-family kinases (Lyn, Lck, and Hck specifically), creating a docking site for the SH2 domains of the tyrosine kinase Syk, which can itself phosphorylate neighboring ITAM tyrosines.; PMID 28691037)
70. FCGR1A {phosphorylated} [Macrophage] + SYK [Macrophage] => fcgr1a complex (FCGR1A {phosphorylated}:SYK) [Macrophage] (association; Fcγ receptors get activated in the plane of the phagocyte membrane when they aggregate after binding to their IgG ligands that cover the particle to be ingested. In humans there are several types of activating FcγRs that are coexpressed by professional phagocytes along with the only inhibitory FcγRIIb. The clustering of activating FcγRs results in the phosphorylation of immunoreceptor tyrosine-based activation (ITAM) motifs present within the cytoplasmic domain of the receptor (as is the case with FcγRIIa and FcγRIIc), or in an associated FcR common γ-chain (as with FcγRI and FcγRIIIa). ITAM phosphorylation is carried out by Src-family kinases (Lyn, Lck, and Hck specifically), creating a docking site for the SH2 domains of the tyrosine kinase Syk, which can itself phosphorylate neighboring ITAM tyrosines.; PMID 28691037)
71. fcgr1a complex (FCGR1A {phosphorylated}:SYK) [Macrophage] + LAT [Macrophage] => fcgr1a complex (FCGR1A {phosphorylated}:SYK:LAT {phosphorylated}) [Macrophage] (association; After FcγR phosphorylation, Syk binds to the ITAM motifs and gets also activated. Syk has also been shown to be required for phagocytosis and it is responsible for activation of several additional signaling proteins that get recruited to the FcγR signaling complex. The transmembrane protein LAT (linker for activation of T cells) is phosphorylated by Syk. Phosphorylation of LAT induces docking of additional adaptors.; PMID 28691037)
72. PLCG1 [Macrophage] + fcgr1a complex (FCGR1A {phosphorylated}:SYK:LAT {phosphorylated}) [Macrophage] => fcgr1a complex (FCGR1A {phosphorylated}:SYK:LAT {phosphorylated}:GRB2:PLCG1:GAB2 {phosphorylated}) [Macrophage] (association; Phosphorylation of LAT induces docking of additional adaptors: Grb2 binds to LAT, and in turn it recruits Gab2 (Grb2-associated binder 2). Gab2 is also phosphorylated by Syk. Other proteins are then also recruited to the complex. Among them is phospholipase C (PLC) γ1, which produces inositoltrisphosphate (IP3) and diacylglycerol (DAG).; PMID 28691037)
73. GAB2 [Macrophage] + fcgr1a complex (FCGR1A {phosphorylated}:SYK:LAT {phosphorylated}) [Macrophage] => fcgr1a complex (FCGR1A {phosphorylated}:SYK:LAT {phosphorylated}:GRB2:PLCG1:GAB2 {phosphorylated}) [Macrophage] (association; Phosphorylation of LAT induces docking of additional adaptors: Grb2 binds to LAT, and in turn it recruits Gab2 (Grb2-associated binder 2). Gab2 is also phosphorylated by Syk. Other proteins are then also recruited to the complex. Among them is phospholipase C (PLC) γ1, which produces inositoltrisphosphate (IP3) and diacylglycerol (DAG).; PMID 28691037)
74. fcgr1a complex (FCGR1A {phosphorylated}:SYK:LAT {phosphorylated}) [Macrophage] + GRB2 [Macrophage] => fcgr1a complex (FCGR1A {phosphorylated}:SYK:LAT {phosphorylated}:GRB2:PLCG1:GAB2 {phosphorylated}) [Macrophage] (association; Phosphorylation of LAT induces docking of additional adaptors: Grb2 binds to LAT, and in turn it recruits Gab2 (Grb2-associated binder 2). Gab2 is also phosphorylated by Syk. Other proteins are then also recruited to the complex. Among them is phospholipase C (PLC) γ1, which produces inositoltrisphosphate (IP3) and diacylglycerol (DAG).; PMID 28691037)
75. iga activates FCAR [Macrophage] (Monomeric interaction of IgA with FcαRI triggers inhibitory signals that block activation via other receptors, whereas multimeric FcαRI crosslinking induces phagocytosis, reactive oxygen species production, antigen presentation, Ab-dependent cellular cytotoxicity, and cytokine release. Thus, FcαRI acts as a regulator between anti- and proinflammatory responses of IgA. (IgA1, IgA2); PMID 28691037, 21937986)
76. FCAR [Macrophage] catalyses unknown signalling cascades [Macrophage] (Monomeric interaction of IgA with FcαRI triggers inhibitory signals that block activation via other receptors, whereas multimeric FcαRI crosslinking induces phagocytosis, reactive oxygen species production, antigen presentation, Ab-dependent cellular cytotoxicity, and cytokine release. Thus, FcαRI acts as a regulator between anti- and proinflammatory responses of IgA. (IgA1, IgA2); PMID 28691037, 21937986)